Toll-like receptor 4 activation
Key event 1792, AOP-Wiki

Level of organisation: Molecular
Downstream events: Activation, JNK

Part of:
- Toll-like receptor 4 activation and peroxisome proliferator-activated receptor gamma inactivation leading to pulmonary fibrosis (AOP 347, as molecular initiating event)